7-hydroxyoctanoic acid
Rattus norvegicus, Comparative Toxicogenomics Database, MeSH C026717

Effects on cell and tissue processes:
- [paclobutrazol affects fatty acid metabolic process] which results in decreased abundance of 7-hydroxyoctanoic acid, in Urine (PMID 35298131)
